ARRB1 (arrestin, beta 1)
Signalling relations curated in SPIKE. Organism: Homo sapiens.

- Downstream: ARRB1 activates (+) DVL1 by physical interaction [Chen 2001, PMID 11742073] [Turm 2010, PMID 20223821]
- Interacts with: NFKBIA (IP) [PMID 16189514, 19879840]; SNAP91 (IP) [PMID 17620599]; MT1A [PMID 16778767]; GNMT (IP) [PMID 16189514]; ZRANB2 (Y2H) [PMID 17145710, 17353931]; MAP3K5 (IP) [PMID 19782076]; NOLC1 (Y2H) [PMID 17145710, 17353931]; CYTH2 (IP) [PMID 16189514]; FLNA (IP) [PMID 16611986]; DDX27 (Y2H) [PMID 17145710, 17353931]; PDE4D (IP) [PMID 16189514]; PKM (IP) [PMID 17620599]; CDC42 (Y2H) [PMID 20936779]; ARRB2 (Y2H) [PMID 17145710, 17353931]; AGTR1 (IP) [PMID 17498700]; CSNK2A1 (Y2H) [PMID 17145710, 17353931]; STK38 (IP) [PMID 17620599]; BOP1 (Y2H) [PMID 17145710, 17353931]; ZBTB43 (IP) [PMID 16189514]; S100A9 (IP) [PMID 17620599]; PES1 (Y2H) [PMID 17145710, 17353931]; MAPK10 (IP) [PMID 19782076, 19879840]; PPP2CB (IP) [PMID 17620599]; HSPA8 (IP) [PMID 17620599]; PTH1R (IP) [PMID 16189514]
- Interacts with: PTHLH (IP) [PMID 16189514]; HDGFL2 (IP) [PMID 17353931]; CHD1 (IP) [PMID 17353931]; YY1 (IP) [PMID 19879840]; CXCR2 (IP) [PMID 16189514]; JAK1 (IP) [PMID 17353931]; JUN (Y2H) [PMID 20936779]; KPNA2 (IP) [PMID 17353931]; KPNA3 (Y2H) [PMID 17145710, 17353931]; RPL7L1 (Y2H) [PMID 17145710, 17353931]; KHK (Y2H) [PMID 17145710, 17353931]; ECI2 (IP) [PMID 17620599]; ARR3 (Y2H) [PMID 17145710, 17353931]; ARF6 (IP) [PMID 16189514]; GRK2 (IP) [PMID 16189514]; RTF1 (IP) [PMID 17353931]; MAP2K4 [PMID 19782076]; CCL14 (Y2H) [PMID 17145710, 17353931]; AP3B1 (Y2H) [PMID 17145710, 17353931]; SREBF2 (Y2H) [PMID 20936779]; TCOF1 (IP) [PMID 17353931]; DVL2 (IP) [PMID 11742073, 16713569]; TRAF6 (IP) [PMID 19879840]